A biochemical reaction

Equation
Phenylacetic acid + [Reduced NADPH---hemoprotein reductase] + Oxygen <=> 2-Hydroxyphenylacetate + [Oxidized NADPH---hemoprotein reductase] + H2O

Compounds
- H2O (C00001, H2O)
- Oxygen (C00007, O2)
- [Reduced NADPH---hemoprotein reductase] (C03024)
- [Oxidized NADPH---hemoprotein reductase] (C03161)
- 2-Hydroxyphenylacetate (C05852, C8H8O3)
- Phenylacetic acid (C07086, C8H8O2)

Substrate-product pairs
- 2-Hydroxyphenylacetate / Phenylacetic acid (RC00046)

Pathways
- Phenylalanine metabolism (map00360)
- Styrene degradation (map00643)
- Metabolic pathways (map01100)
- Microbial metabolism in diverse environments (map01120)

The reaction described above: phenylacetate,[reduced NADPH---hemoprotein reductase]:oxygen oxidoreductase (2-hydroxylating)
KEGG reaction R05487

Enzymes
- phenylacetate 2-hydroxylase (EC 1.14.14.54)

Orthologs
- phenylacetate 2-hydroxylase (PHAA, PHACA, K10437)

Cross-references
- RHEA: 53395
